4-(2-(5,6,7,8-tetrahydro-5,5,8,8-tetramethyl-2-naphthalenyl)-1-propenyl)benzoic acid
Leucoraja erinaceus, Comparative Toxicogenomics Database, MeSH C038864

4-(2-(5,6,7,8-tetrahydro-5,5,8,8-tetramethyl-2-naphthalenyl)-1-propenyl)benzoic acid results in increased activity of protein:
- NR1H5 (PMID 17567710)
